Schematic representation of the signaling pathway proposed for the AhR-dependent control of cell migration
The Dioxin receptor modulates Caveolin-1 mobilization during directional migration: role of cholesterol. Javier Rey-Barroso, et al. Cell Commun Signal. 2014;12:57. PMC4172968, Figure 11

Schematic representation of the signaling pathway proposed for the AhR-dependent control of cell migration. The regulation of c-Src and β1-integrin through the AhR target gene Cbp/Pag1 has been reported in our previous study []. Here we propose that a certain amount of cytosolic AhR locates in the vicinity of the plasma membrane during cell migration. This membrane-related AhR associates into a common protein complex with Cav1 and favors its enrichment in DRMs of the plasma membrane. It is likely that this functional relationship between AhR and Cav-1 helps establish a suitable Cav-1 distribution at the leading edge of directionally migrating fibroblasts. Cholesterol probably has a relevant role in this mechanism because it is a major lipid in defining DRM regions in the plasma membrane and because its levels are controlled by AhR. The importance of phosphorylation in determining the localization of Cav-1 is not yet clearly defined despite being a target of c-Src kinase in T-FGM fibroblasts [].

Possible Homo sapiens genes, matched automatically to the figure's text: CAV1, AHR, SRC, CSK
